TBCE: pathway-derived functional interactions
Reactome functional interaction network. Organism: Homo sapiens.

- TBCE is functionally linked, without direction, to [same complex, shared input] TBCC, TBCD, TUBA1A, TUBA1B, TUBA1C, TUBA3D, TUBA3E, TUBA4A, TUBA4B, TUBA8, TUBAL3, TUBB1, TUBB2A, TUBB2B, TUBB3, TUBB4A, TUBB4B, TUBB6.
- TBCE is functionally linked, without direction, to [shared input] TBCB.